Organism: Homo sapiens

Regulation collected from pathway and interaction resources:
Small molecules without a cited paper, each acts on [this gene product]: 5291 [CancerDrugsDB]

Intercellular roles and location: intracellular, transmembrane, transmembrane predicted

Target: UGT2A1
Identifier: P0DTE4
Protein name: UDP-glucuronosyltransferase 2A1